Pathway figure: Senolytics: A Novel Strategy for Neuroprotection in ALS?
Paper: Senolytics: A Novel Strategy for Neuroprotection in ALS?. Alexandra Maximova, et al. Int J Mol Sci. 2021 Nov;22(21):12078. PMC8584291, F1
Automatic matches of the figure's words to Homo sapiens gene names (unchecked): FAS, FADD, APAF1, BAD, BAX, CDK2, CDK6, CDK4
Automatic matches of the figure's words to Mus musculus gene names (unchecked): Fas, Fadd, Apaf1, Bad, Bax, Cdk2, Cdk6, Cdk4

Caption: Simplified schematic of signaling pathways involved in senescence and senolysis. Stimuli such as aging, genotoxic chemicals and reactive oxygen species (ROS) activate key targets such as p53, p21, and p16. This results in senescence via interactions with cyclins and cyclin-dependent kinases, and resistance to apoptosis via inhibition of the Bcl-2/Bcl-xL pathway. Important protein targets and apoptotic signaling molecules are identified with blue and orange outlines, respectively. Senolytic drugs are annotated in blue text. A tool to trigger senolysis in the INK-ATTAC model is noted in green text. Black arrows represent activation. Arrows do not always indicate direct activation. Red blunted-ended lines represent inhibition. Hsp90: heat shock protein 90; PI3K: phosphoinositide 3-kinase; Bad: Bcl-2-associated death promoter; Bcl-2: B-cell lymphoma 2; Bcl-xL: B-cell lymphoma extra-large; ROS: reactive oxygen species; CDK: cyclin-dependent kinase; Cyc: cyclin; APAF1: apoptotic protease activating factor 1; TNF- α: tumour necrosis factor α; FADD: Fas-associated death domain.
